RHEA:57628: 3alpha-hydroxy-3,5-dihydro-ML-236C carboxylate = ML-236C carboxylate + H2O

Left side:
- 3alpha-hydroxy-3,5-dihydro-ML-236C carboxylate [3α-hydroxy-3,5-dihydro-ML-236C carboxylate]: CHEBI:142046; formula C18H29O5, charge -1; SMILES C[C@@H]1[C@H](CC[C@@H](O)C[C@@H](O)CC(=O)[O-])[C@H]2CCCCC2=C[C@H]1O
Right side:
- ML-236C carboxylate: CHEBI:142047; formula C18H27O4, charge -1; SMILES C[C@H]1C=CC2=CCCC[C@@H]2[C@H]1CC[C@@H](O)C[C@@H](O)CC(=O)[O-]
- H2O [water]: CHEBI:15377; formula H2O, charge 0; SMILES O
Reaction SMILES (left to right): [H][C@]12CCCC/C1=C/[C@@H](O)[C@H](C)[C@@H]2CC[C@@H](O)C[C@@H](O)CC(=O)[O-]>>[H][C@]12CCCC=C1/C=C\[C@H](C)[C@@H]2CC[C@@H](O)C[C@@H](O)CC(=O)[O-].[H]O[H]
Status: approved, chemically balanced.
Comment: This reaction can occur spontaneously. RHEA:57628 part-of RHEA:57620.

Literature: PMID:15034683, PMID:12172803
